# ACACA, acetyl-CoA carboxylase alpha (Homo sapiens)

Lipid-related gene in the LIPID MAPS Proteome Database (LMP006646). Gene ID 31. UniProt Q13085, Q7Z5W8.

Synonyms: ACAC; ACACAD; ACC; ACC1; ACCA
Map Location: 17q21
EC Number: 6.4.1.2
Summary: Acetyl-CoA carboxylase (ACC) is a complex multifunctional enzyme system. ACC is a biotin-containing enzyme which catalyzes the carboxylation of acetyl-CoA to malonyl-CoA, the rate-limiting step in fatty acid synthesis. There are two ACC forms, alpha and beta, encoded by two different genes. ACC-alpha is highly enriched in lipogenic tissues. The enzyme is under long term control at the transcriptional and translational levels and under short term regulation by the phosphorylation/dephosphorylation of targeted serine residues and by allosteric transformation by citrate or palmitoyl-CoA. Multiple alternatively spliced transcript variants divergent in the 5' sequence and encoding distinct isoforms have been found for this gene. [provided by RefSeq, Jul 2008]
Catalytic Activity: ATP + acetyl-CoA + HCO(3)(-) = ADP + phosphate + malonyl-CoA.
Catalytic Activity: ATP + biotin-[carboxyl-carrier-protein] + CO(2) = ADP + phosphate + carboxy-biotin-[carboxyl-carrier- protein].
Cofactor: Name=Mn(2+); Xref=ChEBI
Cofactor: Name=biotin; Xref=ChEBI
Disease: Acetyl-CoA carboxylase 1 deficiency (ACACAD) [MIM
Enzyme Regulation: By phosphorylation (By similarity). Activity is increased by oligomerization. Citrate and MID1IP1 promote oligomerization.
Function: Catalyzes the rate-limiting reaction in the biogenesis of long-chain fatty acids. Carries out three functions: biotin carboxyl carrier protein, biotin carboxylase and carboxyltransferase.
Pathway: Lipid metabolism; malonyl-CoA biosynthesis; malonyl-CoA from acetyl-CoA
Ptm: Phosphorylation on Ser-1263 is required for interaction with BRCA1. {ECO
Similarity: Contains 1 ATP-grasp domain. {ECO
Similarity: Contains 1 biotin carboxylation domain.
Similarity: Contains 1 biotinyl-binding domain.
Similarity: Contains 1 carboxyltransferase domain.
Subcellular Location: Cytoplasm.
Subunit: Monomer, homodimer, and homotetramer. Can form filamentous polymers. Interacts in its inactive phosphorylated form with the BRCT domains of BRCA1 which prevents ACACA dephosphorylation and inhibits lipid synthesis. Interacts with MID1IP1; interaction with MID1IP1 promotes oligomerization and increases its activity. {ECO
Tissue Specificity: Expressed in brain, placental, skeletal muscle, renal, pancreatic and adipose tissues; expressed at low level in pulmonary tissue; not detected in the liver.
KEGG pathways: AMPK signaling pathway; Insulin signaling pathway
GO function: ATP binding (IEA); acetyl-CoA carboxylase activity (ISS); biotin carboxylase activity (IEA); metal ion binding (IEA)
GO process: acetyl-CoA metabolic process (ISS); biotin metabolic process (TAS); carnitine shuttle (TAS); cellular lipid metabolic process (TAS); energy reserve metabolic process (TAS); fatty acid biosynthetic process (ISS); lipid homeostasis (IEA); long-chain fatty-acyl-CoA biosynthetic process (TAS); malonyl-CoA biosynthetic process (IEA); multicellular organismal protein metabolic process (IEA); positive regulation of cellular metabolic process (TAS); protein homotetramerization (ISS); small molecule metabolic process (TAS); tissue homeostasis (IEA); triglyceride biosynthetic process (TAS); vitamin metabolic process (TAS); water-soluble vitamin metabolic process (TAS)
GO component: cytosol (ISS); extracellular vesicular exosome (IDA); mitochondrion (IEA)
Domains: ATP-grasp fold; ATP-grasp fold, subdomain 1; ATP-grasp fold, subdomain 2; Acetyl-CoA carboxylase, central domain; Acetyl-coenzyme A carboxyltransferase, C-terminal; Acetyl-coenzyme A carboxyltransferase, N-terminal; Biotin carboxylase, C-terminal; Biotin carboxylation domain; Biotin-binding site; Biotin/lipoyl attachment; Carbamoyl-phosphate synthase, large subunit, N-terminal; Carbamoyl-phosphate synthetase large subunit-like, ATP-binding domain; Carboxyl transferase; ClpP/crotonase-like domain; Pre-ATP-grasp domain; Rudiment single hybrid motif; Single hybrid motif